RGPD6 (Homo sapiens): relations recorded in Comparative Toxicogenomics Database
This database curates links between chemicals and genes. Its gene-to-gene pairs are inferred by rule, often only because both genes are linked to the same chemical, so the cited papers may not show a direct effect.

RGPD6 has its expression controlled by INS [PMID 28628672].
RGPD6 is affected by 3-isobutyl-1-methyl-7H-xanthine [PMID 28628672]; 3-methylcholanthrene [PMID 20348232]; Delta(9)-tetrahydrocannabinol [PMID 29691375]; N(alpha)-methyl-L-tryptophan [PMID 31054353]; aflatoxin M1 [PMID 30928695]; bisphenol F [PMID 28628672]; cadmium atom [PMID 35301059]; caffeine [PMID 35688186]; dexamethasone [PMID 28628672]; doxorubicin [PMID 29803840]; indometacin [PMID 28628672]; methylparaben [PMID 31745603]; picene [PMID 32251684]; rifampicin [PMID 24552687]; sodium arsenite [PMID 34032870].
RGPD6 is in a complex with AHR.